Dimethoate
Mus musculus, Comparative Toxicogenomics Database, MeSH D004117

Dimethoate results in increased expression of mRNA:
- Cxcl10, Cyp19a1, Esr2, Il1b, Star (PMID 23943137)
- Il6, Tnf (PMID 23891859)

Dimethoate results in decreased activity of protein:
- Bche, Cat (PMID 26482405)
- Pdxk, Tdo2 (PMID 2547861)
- Ache (PMID 16833148)
- Cyp11a1 (PMID 11054639)

Dimethoate results in increased expression of protein:
- Esr1 (PMID 23943137)

Dimethoate results in decreased expression of protein:
- Lhb (PMID 19726577)

Dimethoate results in decreased expression of mRNA:
- Star (PMID 11054639)

Interactions in context:
- ALB protein promotes the reaction [Zinc Oxide binds to Dimethoate] (PMID 27441385)
- ALB protein results in increased susceptibility to Dimethoate (PMID 27441385)
- Estradiol inhibits the reaction [Dimethoate results in increased expression of CXCL10 mRNA] (PMID 23943137)
- Fulvestrant inhibits the reaction [Estradiol inhibits the reaction [Dimethoate results in increased expression of CXCL10 mRNA]] (PMID 23943137)
- Estradiol inhibits the reaction [Dimethoate results in increased expression of IL1B mRNA] (PMID 23943137)
- Fulvestrant inhibits the reaction [Estradiol inhibits the reaction [Dimethoate results in increased expression of IL1B mRNA]] (PMID 23943137)
- Dimethoate affects the reaction [Lipopolysaccharides results in increased expression of IL6 mRNA] (PMID 23891859)
- Estradiol inhibits the reaction [Dimethoate results in increased expression of IL6 mRNA] (PMID 23943137)
- Fulvestrant inhibits the reaction [Estradiol inhibits the reaction [Dimethoate results in increased expression of IL6 mRNA]] (PMID 23943137)
- Estradiol inhibits the reaction [Dimethoate results in increased expression of TNF mRNA] (PMID 23943137)
- Fulvestrant inhibits the reaction [Estradiol inhibits the reaction [Dimethoate results in increased expression of TNF mRNA]] (PMID 23943137)

Effects on cell and tissue processes:
- Dimethoate results in increased detection of oxidative stress, in Liver (PMID 27441385)
- Zinc Oxide promotes the reaction [Dimethoate results in increased detection of oxidative stress], in Liver (PMID 27441385)
- Dimethoate results in decreased flagellated sperm motility, in Testis, Spermatozoa (PMID 26482405)
- Dimethoate results in increased lipid oxidation, in Testis (PMID 26482405)
- [Dimethoate results in increased lipid oxidation] which results in increased abundance of Malondialdehyde, in Testis (PMID 26482405)
- Dimethoate results in decreased organ growth, in Testis (PMID 26482405)
- Dimethoate results in decreased positive regulation of male germ cell proliferation, in Testis, Spermatozoa (PMID 26482405)
- Dimethoate results in increased positive regulation of oxidative stress-induced cell death, in Epididymis, Spermatozoa (PMID 26482405)
- Dimethoate results in decreased positive regulation of superoxide dismutase activity, in Testis, Spermatozoa (PMID 26482405)
- Dimethoate results in increased reactive oxygen species metabolic process, in Brain, Astrocytes, Cells, Cultured (PMID 23943137)
- Estradiol inhibits the reaction [Dimethoate results in increased reactive oxygen species metabolic process], in Brain, Astrocytes, Cells, Cultured (PMID 23943137)
- Dimethoate results in decreased spermatid development, in Testis, Spermatozoa (PMID 26482405)
